# alpha-Carotene
KEGG compound C05433

## Properties
* Formula: C40H56
* Exact mass: 536.4382
* Mol weight: 536.87

## Reactions
* delta-Carotene <=> alpha-Carotene (R06962, EC 5.5.1.19)
* alpha-Carotene <=> Lutein (R06964)
* alpha-Carotene + 2 Reduced ferredoxin + H+ + Oxygen <=> Zeinoxanthin + 2 Oxidized ferredoxin + H2O (R07530, EC 1.14.15.24, 1.14.-.-)
* alpha-Carotene + [Reduced NADPH---hemoprotein reductase] + Oxygen <=> alpha-Cryptoxanthin + [Oxidized NADPH---hemoprotein reductase] + H2O (R07850, EC 1.14.14.158)

## Pathways
* Carotenoid biosynthesis (map00906)
* Biosynthesis of plant secondary metabolites (map01060)
* Biosynthesis of terpenoids and steroids (map01062)
* Metabolic pathways (map01100)
* Biosynthesis of secondary metabolites (map01110)

## Modules
* Lutein biosynthesis, plants, lycopene => lutein (M01040)

## Classification
* Lipids > PR  Prenol lipids > PR01 Isoprenoids > PR0107 C40 isoprenoids (tetraterpenes)
* Phytochemical compounds > Terpenoids > Carotenoids and apocarotenoids > Carotenoids
* Secondary metabolites in pathway maps [br08011.html] > Biosynthetic pathways and modules of secondary metabolites

## Cross-references
* CAS: 7488-99-5
* PubChem: 7797
* ChEBI: 28425
* LIPIDMAPS: LMPR01070011 LMPR01070258
* KNApSAcK: C00003765
* J-GLOBAL: J5.728B
